Asxl2 (MGI:MGI:1922552)
GO-CAM causal activity model. Organism: Mus musculus.

Annotated activities:
- Asxl2 has chromatin binding; occurs in heart [direct assay: PMID 23046516]
- Asxl2 acts causally upstream of or within heart morphogenesis [mutant phenotype: PMID 24860998]
- Asxl2 acts causally upstream of or within positive regulation of osteoclast differentiation [mutant phenotype: PMID 21490954]
- Asxl2 acts causally upstream of or within heart development (results in development of heart) [mutant phenotype: PMID 19270745]
- Asxl2 acts causally upstream of or within positive regulation of bone mineralization involved in bone maturation [mutant phenotype: PMID 21490954]
- Asxl2 acts causally upstream of or within embryonic skeletal system morphogenesis [mutant phenotype: PMID 19270745]
- Asxl2 acts causally upstream of or within obsolete positive regulation of transferase activity (occurs in heart; input PcG protein complex) [mutant phenotype: PMID 19270745]
- Asxl2 acts causally upstream of or within adult heart development (results in development of heart ventricle) [mutant phenotype: PMID 23046516]
- Asxl2 acts causally upstream of or within negative regulation of transcription by RNA polymerase II (input Myh7) [mutant phenotype: PMID 23046516]
Other statements:
- Asxl2 (located in nucleus) [direct assay: PMID 20577743]